MNXR107794: 1-octanol:NAD+ oxidoreductase

Reaction: NADH (MNXM10) + H(+) (MNXM1) + octanal (MNXM2705) = octan-1-ol (MNXM2410) + NAD(+) (MNXM8)
Mass and charge balanced.
Compounds:
- NADH (MNXM10; chebi:57945), C21H27N7O14P2, charge -2, SMILES NC(=O)C1=CN([C@@H]2O[C@H](COP(=O)([O-])OP(=O)([O-])OC[C@H]3O[C@@H](N4C=NC5=C4N=CN=C5N)[C@H](O)[C@@H]3O)[C@@H](O)[C@H]2O)C=CC1
- H(+) (MNXM1; mnx:PROTON), H, charge 1, SMILES [H+]
- octanal (MNXM2705; chebi:17935), C8H16O, charge 0, SMILES CCCCCCCC=O
- octan-1-ol (MNXM2410; chebi:16188), C8H18O, charge 0, SMILES CCCCCCCCO
- NAD(+) (MNXM8; chebi:57540), C21H26N7O14P2, charge -1, SMILES NC(=O)C1=CC=C[N+]([C@@H]2O[C@H](COP(=O)([O-])OP(=O)([O-])OC[C@H]3O[C@@H](N4C=NC5=C4N=CN=C5N)[C@H](O)[C@@H]3O)[C@@H](O)[C@H]2O)=C1
EC numbers: 1.1.1.1 (alcohol dehydrogenase); 1.1.1.284 (S-(hydroxymethyl)glutathione dehydrogenase); 1.1.1.73 (octanol dehydrogenase)

The same reaction in each source database:
- KEGG R02878 (1-octanol:NAD+ oxidoreductase): 1-Octanol + NAD+ <=> Octanal + NADH + H+
- MetaCyc OCTANOL-DEHYDROGENASE-RXN: NAD+ + octan-1-ol <=> H+ + NADH + 1-octanal
- Rhea 24620: octan-1-ol + NAD(+) = octanal + NADH + H(+)
- SABIO-RK 2740: NAD+ + 1-Octanol = NADH + H+ + 1-Octanal
- ModelSEED rxn02066 (1-Octanol:NAD+ oxidoreductase; 1-octanol dehydrogenase; R02878; octanol dehydrogenase; octanol:NAD+ oxidoreductase): NAD + 1-Octanol = NADH + H+ + 1-Octanal
